# methylcytosine dioxygenase
KEGG ortholog K13097
Symbol: TET1
EC: 1.14.11.80

## Reactions catalysed
* 5-Methylcytosine in DNA + 2-Oxoglutarate + Oxygen <=> 5-Hydroxymethylcytosine in DNA + Succinate + CO2 (R11030)

## Functional classification
* KEGG Orthology (KO) > Brite Hierarchies > Protein families: genetic information processing > Transcription factors
* KEGG Orthology (KO) > Brite Hierarchies > Protein families: genetic information processing > Spliceosome
* Enzymes > 1. Oxidoreductases > 1.14  Acting on paired donors, with incorporation or reduction of molecular oxygen > 1.14.11  With 2-oxoglutarate as one donor, and incorporation of one atom of oxygen into each donor > 1.14.11.80  methylcytosine dioxygenase
* Transcription factors > Eukaryotic type > Zinc finger > CXXC CpG-binding proteins
* Spliceosome > Complex A > Other components > Complex A specific factors

## Genes in model organisms
* Homo sapiens (human): TET1
* Mus musculus (house mouse): Tet1
* Rattus norvegicus (rat): Tet1
* Danio rerio (zebrafish): tet1

## References
* Guo JU et al. Hydroxylation of 5-methylcytosine by TET1 promotes active DNA demethylation in the adult brain. Cell 145:423-34 (2011) doi:10.1016/j.cell.2011.03.022
* Ito S et al. Role of Tet proteins in 5mC to 5hmC conversion, ES-cell self-renewal and inner cell mass specification. Nature 466:1129-33 (2010) doi:10.1038/nature09303
